A KEGG ortholog group

Reactions catalysed
- 5-(5-Phospho-D-ribosylaminoformimino)-1-(5-phosphoribosyl)-imidazole-4-carboxamide <=> N-(5'-Phospho-D-1'-ribulosylformimino)-5-amino-1-(5''-phospho-D-ribosyl)-4-imidazolecarboxamide (R04640)

Pathways
- Histidine metabolism (map00340)
- Metabolic pathways (map01100)
- Biosynthesis of secondary metabolites (map01110)
- Biosynthesis of amino acids (map01230)

Modules
- Histidine biosynthesis, PRPP => histidine (M00026)

Functional classification
- Enzymes > 5. Isomerases > 5.3  Intramolecular oxidoreductases > 5.3.1  Interconverting aldoses and ketoses, and related compounds > 5.3.1.16  1-(5-phosphoribosyl)-5-[(5-phosphoribosylamino)methylideneamino]imidazole-4-carboxamide isomerase

This ortholog is phosphoribosylformimino-5-aminoimidazole carboxamide ribotide isomerase.
KEGG ortholog K01814
Symbol: hisA
EC: 5.3.1.16

Genes in model organisms
- Saccharomyces cerevisiae (budding yeast): HIS6
- Arabidopsis thaliana (thale cress): APG10
- Escherichia coli K-12 MG1655: hisA
- Bacillus subtilis subsp. subtilis 168: hisA
- Schizosaccharomyces pombe (fission yeast): his6
- Oryza sativa japonica (Japanese rice): 9270806
- Pseudomonas aeruginosa PAO1: hisA
- Synechocystis sp. PCC 6803: hisA

Cross-references
- COG: COG0106
- GO: 0003949

References
- Noutoshi Y et al. ALBINO AND PALE GREEN 10 encodes BBMII isomerase involved in histidine biosynthesis in Arabidopsis thaliana. Plant Cell Physiol 46:1165-72 (2005) doi:10.1093/pcp/pci119
